7-O-[2-aminoethoxy(hydroxy)phosphoryl]-alpha-Kdo-(2->4)-alpha-Kdo-(2->6)-lipid A(in) + ATP + H2O = 7-O-[2-aminoethoxy(hydroxy)phosphoryl]-alpha-Kdo-(2->4)-alpha-Kdo-(2->6)-lipid A(out) + ADP + phosphate + H(+)
Rhea reaction RHEA:35259

Left side:
- 7-O-[2-aminoethoxy(hydroxy)phosphoryl]-alpha-Kdo-(2->4)-alpha-Kdo-(2->6)-lipid A [phosphoethanolamine-Kdo2-lipid A(6−)] (inside): CHEBI:60085; formula C112H202N3O42P3, charge -6; SMILES CCCCCCCCCCCCCC(=O)O[C@H](CCCCCCCCCCC)CC(=O)O[C@@H]1[C@@H](NC(=O)C[C@@H](CCCCCCCCCCC)OC(=O)CCCCCCCCCCC)[C@H](OC[C@H]2O[C@H](OP(=O)([O-])[O-])[C@H](NC(=O)C[C@H](O)CCCCCCCCCCC)[C@@H](OC(=O)C[C@H](O)CCCCCCCCCCC)[C@@H]2O)O[C@H](CO[C@]2(C(=O)[O-])C[C@@H](O[C@]3(C(=O)[O-])C[C@@H](O)[C@@H](O)[C@@H]([C@@H](CO)OP(=O)([O-])OCC[NH3+])O3)[C@@H](O)[C@@H]([C@H](O)CO)O2)[C@H]1OP(=O)([O-])[O-]
- ATP [ATP(4−)]: CHEBI:30616; formula C10H12N5O13P3, charge -4; SMILES Nc1ncnc2c1ncn2[C@@H]1O[C@H](COP(=O)([O-])OP(=O)([O-])OP(=O)([O-])[O-])[C@@H](O)[C@H]1O
- H2O [water]: CHEBI:15377; formula H2O, charge 0; SMILES O
Right side:
- 7-O-[2-aminoethoxy(hydroxy)phosphoryl]-alpha-Kdo-(2->4)-alpha-Kdo-(2->6)-lipid A [phosphoethanolamine-Kdo2-lipid A(6−)] (outside): CHEBI:60085; formula C112H202N3O42P3, charge -6; SMILES CCCCCCCCCCCCCC(=O)O[C@H](CCCCCCCCCCC)CC(=O)O[C@@H]1[C@@H](NC(=O)C[C@@H](CCCCCCCCCCC)OC(=O)CCCCCCCCCCC)[C@H](OC[C@H]2O[C@H](OP(=O)([O-])[O-])[C@H](NC(=O)C[C@H](O)CCCCCCCCCCC)[C@@H](OC(=O)C[C@H](O)CCCCCCCCCCC)[C@@H]2O)O[C@H](CO[C@]2(C(=O)[O-])C[C@@H](O[C@]3(C(=O)[O-])C[C@@H](O)[C@@H](O)[C@@H]([C@@H](CO)OP(=O)([O-])OCC[NH3+])O3)[C@@H](O)[C@@H]([C@H](O)CO)O2)[C@H]1OP(=O)([O-])[O-]
- ADP [ADP(3−)]: CHEBI:456216; formula C10H12N5O10P2, charge -3; SMILES Nc1ncnc2c1ncn2[C@@H]1O[C@H](COP(=O)([O-])OP(=O)([O-])[O-])[C@@H](O)[C@H]1O
- phosphate [hydrogenphosphate]: CHEBI:43474; formula HO4P, charge -2; SMILES O=P([O-])([O-])O
- H(+) [hydron]: CHEBI:15378; formula H, charge 1; SMILES [H+]
Reaction SMILES (left to right): [H][C@]1([C@@H](CO)OP(=O)([O-])OCC[NH3+])O[C@@](O[C@@H]2C[C@](OC[C@H]3O[C@@H](OC[C@H]4O[C@H](OP(=O)([O-])[O-])[C@H](NC(=O)C[C@H](O)CCCCCCCCCCC)[C@@H](OC(=O)C[C@H](O)CCCCCCCCCCC)[C@@H]4O)[C@H](NC(=O)C[C@@H](CCCCCCCCCCC)OC(=O)CCCCCCCCCCC)[C@@H](OC(=O)C[C@@H](CCCCCCCCCCC)OC(=O)CCCCCCCCCCCCC)[C@@H]3OP(=O)([O-])[O-])(C(=O)[O-])O[C@]([H])([C@H](O)CO)[C@@H]2O)(C(=O)[O-])C[C@@H](O)[C@H]1O.NC1=NC=NC2=C1N=CN2[C@@H]1O[C@H](COP(=O)([O-])OP(=O)([O-])OP(=O)([O-])[O-])[C@@H](O)[C@H]1O.[H]O[H]>>[H][C@]1([C@@H](CO)OP(=O)([O-])OCC[NH3+])O[C@@](O[C@@H]2C[C@](OC[C@H]3O[C@@H](OC[C@H]4O[C@H](OP(=O)([O-])[O-])[C@H](NC(=O)C[C@H](O)CCCCCCCCCCC)[C@@H](OC(=O)C[C@H](O)CCCCCCCCCCC)[C@@H]4O)[C@H](NC(=O)C[C@@H](CCCCCCCCCCC)OC(=O)CCCCCCCCCCC)[C@@H](OC(=O)C[C@@H](CCCCCCCCCCC)OC(=O)CCCCCCCCCCCCC)[C@@H]3OP(=O)([O-])[O-])(C(=O)[O-])O[C@]([H])([C@H](O)CO)[C@@H]2O)(C(=O)[O-])C[C@@H](O)[C@H]1O.NC1=NC=NC2=C1N=CN2[C@@H]1O[C@H](COP(=O)([O-])OP(=O)([O-])[O-])[C@@H](O)[C@H]1O.O=P([O-])([O-])O.[H+]
Status: approved, transport across a membrane, chemically balanced.

Literature: PMID:19416651, PMID:17362200
